Endrin
Mus musculus, Comparative Toxicogenomics Database, MeSH D004732

Endrin results in increased expression of mRNA:
- Adipoq, Cebpa, Cebpb, Cebpd, Fasn, Pparg, Slc2a4 (PMID 34801515)

Endrin results in decreased expression of protein:
- Cebpa, Pparg (PMID 10385688)

Endrin results in decreased activity of protein:
- Cebpa (PMID 10385688)

Endrin results in increased reduction of protein:
- Cycs (PMID 12049837)

Endrin affects the activity of protein:
- Nfkb1 (PMID 10385688)

Endrin results in increased activity of protein:
- Nr3c1 (PMID 19927138)

Interactions in context:
- MK 2206 inhibits the reaction [Endrin results in increased expression of CEBPD mRNA] (PMID 34801515)
- Sirolimus inhibits the reaction [Endrin results in increased expression of CEBPD mRNA] (PMID 34801515)
- Endrin binds to and results in increased activity of NR1I2 protein (PMID 21115097)
- MK 2206 inhibits the reaction [Endrin results in increased expression of PPARG mRNA] (PMID 34801515)
- Sirolimus inhibits the reaction [Endrin results in increased expression of PPARG mRNA] (PMID 34801515)
- TRP53 protein affects the susceptibility to Endrin (PMID 10802220)

Effects on cell and tissue processes:
- Endrin results in increased membrane lipid catabolic process, in Placenta (PMID 8983165)
- Endrin results in increased membrane lipid catabolic process, in Fetus (PMID 8983165)
- Endrin results in increased response to oxidative stress, in Placenta (PMID 8983165)
- Endrin results in increased response to oxidative stress, in Fetus (PMID 8983165)
- Endrin affects triglyceride transport, in 3T3-L1 Cells (PMID 34801515)
- MK 2206 inhibits the reaction [Endrin affects triglyceride transport], in 3T3-L1 Cells (PMID 34801515)
- Sirolimus inhibits the reaction [Endrin affects triglyceride transport], in 3T3-L1 Cells (PMID 34801515)
